IL-6 signaling pathways and blockade of IL-6 signaling by monoclonal antibodies
Spotlight on Tocilizumab in the Treatment of CAR-T-Cell-Induced Cytokine Release Syndrome: Clinical Evidence to Date. Stephanie Si, et al. Ther Clin Risk Manag. 2020;16:705-714. PMC7414980, F1

IL-6 signaling pathways and blockade of IL-6 signaling by monoclonal antibodies. (A) Classical signaling occurs via IL-6 interaction with membrane bound IL-6 and gp130. (B) Trans signaling requires IL-6 to associate with soluble IL-6R, thereby inducing homodimerization of gp130, leading to activation of the Jak/Stat pathway. (C) The monoclonal antibodies siltuximab and tocilizumab disrupt IL-6 signaling by blocking IL-6 or IL-6R, respectively.

Automatic matches of the figure's words to Homo sapiens gene names (unchecked): IL6, IL6R, STAT1, STAT5A, STAT6, STAT2, STAT3, STAT4, STAT5B, PTPN11, HRAS, KRAS, NRAS, ARAF, BRAF, RAF1, MAP2K1, MAP2K2, MAPK14, MAPK3, MAPK8, MAPK11, MAPK13, MAPK12, MAPK1, MAPK9, MAPK10, MAK
